3'-5' exonuclease (EC 3.1.11.-): catalytic mechanism

Escherichia coli replicative DNA polymerase III, a member of family C of DNA polymerases, serves as the main DNA polymerase for E. coli. The polymerase activity is catalysed by the alpha subunit, with the epsilon subunit catalysing the 3'-5' exonuclease proofreading activity. The N-terminal domain of the epsilon subunit is the archetypal member of the DnaQ superfamily of 3'-5' exonucleases.
Reference protein: DNA polymerase III subunit epsilon, dnaQ (P03007) of Escherichia coli (strain K12)
Reaction: DNA polyanion (CHEBI:83828) + water (CHEBI:15377) => DNA polyanion (CHEBI:83828)

Catalytic residues:
- Asp12 (Asp12 in PDB 1j53 chain A, CATH 3.30.420.10): metal ligand
- Asp167 (Asp167 in PDB 1j53 chain A, CATH 3.30.420.10): metal ligand
- Glu14 (Glu14 in PDB 1j53 chain A, CATH 3.30.420.10): hydrogen bond acceptor, metal ligand, proton acceptor, proton donor
- Glu61 (Glu61 in PDB 1j53 chain A, CATH 3.30.420.10): electrostatic stabiliser, increase basicity, polar interaction
- His162 (His162 in PDB 1j53 chain A, CATH 3.30.420.10): proton acceptor, proton donor

Mechanism proposal 1 (rating 3 of 3): The active site contains two metal ions (A and B), which are likely to be magnesium in the native enzyme, but manganese can also be accommodated resulting in a faster reaction rate. They are coordinated to conserved acidic residues: Asp 12, Glu 14 and Asp 167. Asp 103 binds two fixed water molecules that also coordinate Metal B. The overall reaction is back-side attack of the water nucleophile on the phosphate linking the terminal nucleoside to the rest of the DNA molecule, shortening the newly replicated DNA by one base - the mechanism is common to two-metal 3'-5' exonucleases. The proposed mechanism is: Metal A activates water as nucleophile. His 162, made more basic by hydrogen bonding to Glu 61, deprotonates water as water (as hydroxide) attacks the phosphate of the scissile phosphoester bond. This phosphate group is made more electrophilic by coordination to Metal B. Metal B stabilises the negative charge on the phosphate group in the single transition state. Glu 14 deprotonates the phosphorane (abstracting the proton from what was the attacking hydroxide) triggering collapse of the intermediate. Metal B coordinates the 3' phosphate oxygen of the substrate, assisting it to leave. The products of the reaction are a dNMP and the shortened DNA molecule.
Step 1. Catalytic metal ion coordinating to the water molecule bound increases the waters nucleophilicity to attack the phosphate and promotes water deprotonation.
Step 2. After the phosphate ester bond has broken, Glu14 is protonated.
Step 3. Water coordinated to Metal ion B protonates 3'-OH leaving group. Glu14 and His162 are deprotonated ready for another round of catalysis.
Chemical components: inferred reaction step, overall product formed, bimolecular nucleophilic substitution, native state of enzyme regenerated, overall reactant used, proton transfer
References: Structural Basis for Proofreading during Replication of the Escherichia coli Chromosome (PMID:11937058); Nucleases: diversity of structure, function and mechanism (PMID:20854710); Replicative DNA polymerases. (PMID:23732474); Reaction mechanism of the epsilon subunit of E. coli DNA polymerase III: insights into active site metal coordination and catalytically significant residues. (PMID:19119875)
